Metaraminol
Homo sapiens, Comparative Toxicogenomics Database, MeSH D008680

Effects on cell and tissue processes:
- Metaraminol results in decreased regulation of blood pressure, in Blood Vessels (PMID 14122464)
- Metaraminol results in increased regulation of blood pressure, in Blood Vessels (PMID 14122464)
- Metaraminol results in increased vasoconstriction, in Blood Vessels (PMID 14122464, 15481)
- Nicergoline inhibits the reaction [Metaraminol results in increased vasoconstriction], in Blood Vessels (PMID 15481)
